Curated chemical-gene interactions, Comparative Toxicogenomics Database
Organism: Ctenopharyngodon idella

The compound results in decreased expression of protein:
- BCL2, BUB1, CCNB1, CDC20, CDK1, CDK2, SQSTM1 (PMID 38064284)

The compound results in increased expression of protein:
- BECN1, CASP9, CDKN1A, TP53 (PMID 38064284)

Interactions in context:
- Acetylcysteine inhibits the reaction [the compound results in decreased expression of BCL2 protein] (PMID 38064284)
- Acetylcysteine inhibits the reaction [the compound results in increased expression of BECN1 protein] (PMID 38064284)
- Acetylcysteine inhibits the reaction [the compound results in increased expression of and results in increased cleavage of CASP3A protein] (PMID 38064284)
- the compound results in increased expression of and results in increased cleavage of CASP3A protein (PMID 38064284)
- Acetylcysteine inhibits the reaction [the compound results in increased expression of and results in increased cleavage of CASP3B protein] (PMID 38064284)
- the compound results in increased expression of and results in increased cleavage of CASP3B protein (PMID 38064284)
- Acetylcysteine inhibits the reaction [the compound results in increased expression of CASP9 protein] (PMID 38064284)
- Acetylcysteine inhibits the reaction [the compound results in decreased expression of CCNB1 protein] (PMID 38064284)
- Acetylcysteine inhibits the reaction [the compound results in decreased expression of CDC20 protein] (PMID 38064284)
- Acetylcysteine inhibits the reaction [the compound results in decreased expression of CDK1 protein] (PMID 38064284)
- Acetylcysteine inhibits the reaction [the compound results in increased expression of CDKN1A protein] (PMID 38064284)
- Acetylcysteine inhibits the reaction [the compound results in increased lipidation of and results in increased localization of MAP1LC3B protein] (PMID 38064284)
- the compound results in increased lipidation of and results in increased localization of MAP1LC3B protein (PMID 38064284)
- Acetylcysteine inhibits the reaction [the compound results in increased expression of and results in increased cleavage of PARP1 protein] (PMID 38064284)
- the compound results in increased expression of and results in increased cleavage of PARP1 protein (PMID 38064284)
- Acetylcysteine inhibits the reaction [the compound results in increased expression of TP53 protein] (PMID 38064284)

Effects on cell and tissue processes:
- the compound results in decreased antioxidant activity, in Kidney, Cell Line (PMID 38064284)
- Acetylcysteine inhibits the reaction [the compound results in increased negative regulation of G2/M transition of mitotic cell cycle], in Kidney, Cell Line (PMID 38064284)
- the compound results in increased negative regulation of G2/M transition of mitotic cell cycle, in Kidney, Cell Line (PMID 38064284)
- the compound results in increased negative regulation of glutathione biosynthetic process, in Kidney, Cell Line (PMID 38064284)
- the compound results in increased negative regulation of superoxide dismutase activity, in Kidney, Cell Line (PMID 38064284)
- the compound results in increased positive regulation of apoptotic process, in Kidney, Cell Line (PMID 38064284)
- the compound results in increased positive regulation of autophagy, in Kidney, Cell Line (PMID 38064284)
- [the compound results in increased positive regulation of reactive oxygen species biosynthetic process] which results in increased positive regulation of autophagy, in Kidney, Cell Line (PMID 38064284)
- the compound results in increased positive regulation of lipid catabolic process, in Kidney, Cell Line (PMID 38064284)
- the compound results in increased positive regulation of reactive oxygen species biosynthetic process, in Kidney, Cell Line (PMID 38064284)

Compound: Polystyrenes (MeSH D011137)
